CHD6-TMEM65 axis is regulated by both EGF and Wnt signaling pathways in promoting cancer growthReproduced with permission from ref
Advances in mitochondrial-targeted colorectal cancer therapy: Mechanistic insights and clinical translation. Hao Che, et al. iScience. 2026 Feb 20;29(2). PMC12816803, F3

CHD6-TMEM65 axis is regulated by both EGF and Wnt signaling pathways in promoting cancer growthReproduced with permission from ref.93 CHD6 is highly expressed in CRC. Moreover, EGF signaling was found to enhance CHD6 stability by suppressing its ubiquitin-mediated degradation. This stabilization occurs through a specific mechanism: EGF signaling inhibits GSK3beta activity, which prevents the formation of a phosphodegron on CHD6. Consequently, the recognition and ubiquitination of CHD6 by the E3 ligase FBXW7 is hindered, thereby blocking its degradation. Functionally, CHD6, as a chromatin remodeler, binds to the Wnt signaling transcription factor TCF4 to promote the transcription of TMEM65. The CHD6-TMEM65 axis is often dysregulated in cancer. Importantly, the combined administration of the Wnt inhibitor LGK974 and the anti-EGFR antibody cetuximab significantly suppressed the growth of patient-derived CRC xenografts, highlighting a potential therapeutic strategy

Text mining of the figure suggests these Homo sapiens genes: EGF, CHD6, CTNNB1, TCF4, TMEM65
